Tmprss11a (MGI:MGI:2684853)
Organism: Mus musculus
Type: Gene Ontology causal activity model

Annotated activities:
- Tmprss11a acts causally upstream of or within symbiont entry into host cell [sequence orthology: PMID 29976755]
- Tmprss11a has serine-type peptidase activity [sequence orthology: PMID 29976755]